Visual perception: Glutamate acts on OFF cone bipolar cells via kainate glutamate receptor complex (Human).
GO-CAM causal activity model. Organism: Homo sapiens.
Comment to reviewer: Output of signaling via glutamate depends on light and dark condition. In the light: less glutamate release by the photoreceptor -> less glutamate in the synaptic cleft means less activation of kainate receptor complex on the OFF cells -> membrane hyperpolarization of OFF cells -> OFF cells are inhibited. In the dark: continuos glutamate release by the photoreceptor -> more glutamate in the synaptic cleft means activation of kainate receptor complex on the OFF cells -> membrane depolarization of OFF cells -> OFF cells are activated. Most of the signals on the OFF bipolar cells are transmitted by kainate receptors with only a limited contributions of AMPA receptors
Gene products: GRIK1, GRIK2

Activities:
1. kainate selective glutamate receptor activity, enabled by kainate selective glutamate receptor complex (made of GRIK1, GRIK2) [direct assay: PMID 32999066, PMID 7536611, PMID 8589992]
   cation (located in synaptic cleft (part of postsynaptic membrane (part of outer plexiform layer of retina))) => cation (located in cytoplasm (part of dendrite (part of OFF-bipolar cell))) [PMID 7536611, PMID 8589992]
   occurs in: postsynaptic membrane (part of dendrite (part of OFF-bipolar cell (part of outer plexiform layer of retina))) [GO_REF:0000024]
   part of: excitatory postsynaptic potential (part of visual perception) [GO_REF:0000024]
   small-molecule activator (+): L-glutamate(1-) (located in synaptic cleft)
Other statements:
- synaptic cleft